quinidinium
Homo sapiens, Comparative Toxicogenomics Database, MeSH C454102

Interactions in context:
- ABCB1 protein affects the uptake of quinidinium (PMID 11934808)
- ABCB1 protein results in increased transport of quinidinium (PMID 23104431, 25268938, 31348918)
- ABCB1 protein results in increased uptake of quinidinium (PMID 32305507)
- bufalin inhibits the reaction [ABCB1 protein results in increased transport of quinidinium] (PMID 23104431)
- cannogenin thevetoside inhibits the reaction [ABCB1 protein results in increased transport of quinidinium] (PMID 23104431)
- Cardenolides inhibits the reaction [ABCB1 protein results in increased transport of quinidinium] (PMID 23104431)
- Cymarine inhibits the reaction [ABCB1 protein results in increased transport of quinidinium] (PMID 23104431)
- Digitoxin inhibits the reaction [ABCB1 protein results in increased transport of quinidinium] (PMID 23104431)
- Digoxin inhibits the reaction [ABCB1 protein results in increased transport of quinidinium] (PMID 23104431)
- Erythromycin inhibits the reaction [ABCB1 protein results in increased transport of quinidinium] (PMID 25268938)
- propiconazole inhibits the reaction [ABCB1 protein results in increased transport of quinidinium] (PMID 25268938)
- propiconazole metabolite affects the reaction [ABCB1 protein results in increased transport of quinidinium] (PMID 25268938)
- Proscillaridin inhibits the reaction [ABCB1 protein results in increased transport of quinidinium] (PMID 23104431)
- Tolbutamide inhibits the reaction [ABCB1 protein results in increased uptake of quinidinium] (PMID 32305507)
- Verapamil inhibits the reaction [ABCB1 protein results in increased transport of quinidinium] (PMID 25268938, 31348918)
